Automatic matches of the figure's words to Homo sapiens gene names (unchecked): TNF, IL6, CYP2D6, NR1H4, IL1B, PPARG, PTGS2, CYP1A2, CYP3A4, SLC22A6, ADRA2B, CYP1A1, CASP3, HDAC9, APP, GSK3B, AHR, ADRB2, IDO1

Caption: (A) Proposed microbiota-metabolite-target-signaling pathway network. (B) Network showing the signaling pathways and targets
Paper: Mechanistic role of gut microbiota metabolites in hypertension-insomnia comorbidity via integrated network pharmacology and molecular dynamics. Rui-Ling Ma, et al. Sci Rep. 2026;16(NA). PMC13149978, F9
Pathway figure: Proposed microbiota-metabolite-target-signaling pathway network
